IFNA13: innate immunity interactions
Curated in InnateDB. Organism: Homo sapiens.

Irf5 interacts with IFNA13 (physical association; IFNA13 dna). chromatin immunoprecipitation assays, kidney cell line, PMID 18824541